Und-PP-MurNAc-(GlcNAc)-L-Ala-D-isoglutaminyl-L-Lys-(Gly)3-D-Ala-D-Ala (cpd17667) in ModelSEED biochemistry

formula C100H164N12O28P2, charge -2; SMILES CC(=O)N[C@H]1[C@H](O[C@H]2[C@H](O[C@H](C)C(=O)N[C@@H](C)C(=O)N[C@H](CCC(=O)N[C@@H](CCCCNC(=O)CNC(=O)CNC(=O)C[NH3+])C(=O)N[C@H](C)C(=O)N[C@H](C)C(=O)[O-])C(N)=O)[C@@H](NC(C)=O)[C@@H](OP(=O)([O-])OP(=O)([O-])OC/C=C(/C)CC/C=C(/C)CC/C=C(/C)CC/C=C(/C)CC/C=C(/C)CC/C=C(/C)CC/C=C(/C)CC/C=C(/C)CC/C=C(\C)CC/C=C(\C)CCC=C(C)C)O[C@@H]2CO)O[C@H](CO)[C@@H](O)[C@@H]1O; InChIKey IHRUXPZJMOQNMD-JUFGKSSKSA-L

Synonyms: MurNAc-L-Ala-D-isoglutaminyl-L-Lys-(N(6)-tri-Gly)-D-Ala-D-Ala-diphospho-di-trans,octa-cis-undecaprenyl-GlcNAc; Undecaprenyl-diphospho-N-acetylmuramoyl-(N-acetylglucosamine)-L-alanyl-D-isoglutaminyl-L-lysyl-(glycyl)3-D-alanyl-D-alanine

KEGG C17542; ChEBI 62235

Formed in:
- 2 Glycyl-tRNA(Gly) + Und-PP-MurNAc-(GlcNAc)-L-Ala-D-isoglutaminyl-L-Lys-(Gly)-D-Ala-D-Ala <=> 2 H+ + 2 tRNA(Gly) + Und-PP-MurNAc-(GlcNAc)-L-Ala-D-isoglutaminyl-L-Lys-(Gly)3-D-Ala-D-Ala (rxn14147, EC 2.3.2.17)
Consumed in:
- 2 Glycyl-tRNA(Gly) + Und-PP-MurNAc-(GlcNAc)-L-Ala-D-isoglutaminyl-L-Lys-(Gly)3-D-Ala-D-Ala <=> 2 H+ + Undecaprenyl-diphospho-N-acetylmuramoyl-(N-acetylglucosamine)-L- alanyl-D-isoglutaminyl-L-lysyl-(glycyl)5-D-alanyl-D-alanine + 2 tRNA(Gly) (rxn14198, EC 2.3.2.18)